Caption: (A) In the absence of BMP binding (top panel), BMP receptors type I and II do not associate, and the Smad transcription factors remain in the cytoplasm. (B) BMP typically binds to the type II receptor (bottom panel), which allows type I and II receptors dimerize and the type II receptor to phosphorylate the type I receptor. However, in some cases, the BMP ligand has a higher affinity for the type I receptor, and this binding will then induce dimerization and subsequent phosphorylation. This phosphorylation of the type I receptor leads to the phosphorylation of downstream Smads, canonically Smads 1/5/8, which then associate with the co-Smad, Smad4, and translocate into the nucleus. The Smad complex will bind to BMP response elements and induce the transcription of downstream targets. (C) The recently discovered type III receptors can compete with the type II receptors and form a complex with the type I receptors. This association leads to endocytosis-mediated recycling of the ligand-receptor complex to the membrane, which amplifies the BMP signaling pathway. (D–F) Although the canonical pathway is seemingly straightforward, a single ligand can have numerous effects and outcomes in endothelial cells. Depicted here are the effects of BMP2 (D), BMP4 (E), and BMP9 (F) specifically via BMPRII. Each ligand can signal through the canonical Smad1 or through a different intracellular cascade. Further, even a single ligand can have opposing effects on a single behavior (e.g., BMP9 and proliferation) via the intracellular signaling cascade that is activated. For simplicity, type I and type III receptors, if identified, as well as downstream targets have been omitted.
Paper: The role of BMPs in endothelial cell function and dysfunction. Laura A. Dyer, et al. Trends Endocrinol Metab. ;25(9):472-480. PMC4149816, F1
Pathway figure: BMPs in endothelial cell function and dysfunction
